Pathway figure: Metabolic principles of persistence and pathogenicity in Mycobacterium tuberculosis
Paper: Metabolic principles of persistence and pathogenicity in Mycobacterium tuberculosis. Sabine Ehrt, et al. Nat Rev Microbiol. 2018 Aug;16(8):496-507. PMC6045436, F2

Caption: The pentose phosphate pathway supports peptidoglycan biosynthesis. Trehalose recycling from trehalose mycolates in the cell envelope facilitates exit from hypoxia and re-entry into active replication through the generation of glycolytic intermediates including phosphoenol pyruvate (PEP). The pyruvate dehydrogenase (PDH) complex and the α-ketoglutarate (KDH) complex share enzymes with the peroxynitrite reductase and peroxidase (PNR-P) complex and provide antioxidant defense. Isocitrate lyase (ICL) serves antioxidant functions and facilitates drug tolerance. The TCA metabolite succinate controls membrane potential.
